# FSTL5
Organism: Homo sapiens
Protein name: Follistatin-related protein 5

Receptors in cell-cell communication lists:
CEACAM19 (Cell adhesion molecule CEACAM19): listed by Cellinker (via LIANA), LIANA consensus, NicheNet v2
CHL1 (Neural cell adhesion molecule L1-like protein): listed by Cellinker (via LIANA), LIANA consensus, NicheNet v2
CNTN5 (Contactin-5): listed by Cellinker (via LIANA), LIANA consensus, NicheNet v2
GP6 (Platelet glycoprotein VI): listed by Cellinker (via LIANA), LIANA consensus, NicheNet v2
IL6R (Interleukin-6 receptor subunit alpha): listed by Cellinker (via LIANA), LIANA consensus, NicheNet v2
LILRA1 (Leukocyte immunoglobulin-like receptor subfamily A member 1): listed by Cellinker (via LIANA), LIANA consensus, NicheNet v2
LILRB2 (Leukocyte immunoglobulin-like receptor subfamily B member 2): listed by Cellinker (via LIANA), LIANA consensus, NicheNet v2
SDK2 (Protein sidekick-2): listed by Cellinker (via LIANA), LIANA consensus, NicheNet v2
SIGLEC6 (Sialic acid-binding Ig-like lectin 6): listed by Cellinker (via LIANA), LIANA consensus, NicheNet v2
CD86 (T-lymphocyte activation antigen CD86): listed by Cellinker (via LIANA), NicheNet v2